# Ascorbic acid and calcium pantothenate (JP19)
KEGG drug D04909
Also called: Cinal (TN)

[Properties]
Component: Ascorbic acid, Calcium pantothenate

[Efficacy]
Supplement (vitamin complex)

[Classification]
Anatomical Therapeutic Chemical (ATC) classification > A ALIMENTARY TRACT AND METABOLISM > A11 VITAMINS > A11G ASCORBIC ACID (VITAMIN C), INCL. COMBINATIONS > A11GB Ascorbic acid (vitamin C), combinations > A11GB01 Ascorbic acid (vit C) and calcium
Therapeutic category of drugs in Japan > 3  Agents affecting metabolism > 31  Vitamins > 317  Multivitamin preparations > 3179  Others
Drugs listed in the Japanese Pharmacopoeia > Chemicals
New drug approvals in Europe [br08329.html] > European public assessment reports (EPAR) authorised medicine
New drug approvals in the USA, Europe and Japan [br08328.html] > Approval dates by FDA, EMA and PMDA

[Comment]
Therapeutic category: 3179
ATC code: A11GB01
Product: D04909<JP>

[Cross-references]
PubChem: 17398214
